Acsbg1 (MGI:MGI:2385656)
GO-CAM causal activity model. Organism: Mus musculus.

Annotated activities:
- Acsbg1 acts causally upstream of or within response to glucocorticoid [mutant phenotype: PMID 19167491]
Other statements:
- Acsbg1 (located in not Golgi apparatus) [direct assay: PMID 14516277]
- Acsbg1 (located in not endoplasmic reticulum) [direct assay: PMID 14516277]
- Acsbg1 (located in not peroxisome) [direct assay: PMID 14516277]